Reaction: CoA + a 2-O-(long-chain fatty acyl)-3-O-mycolipenoyl-trehalose = a mycolipenoyl-CoA + a 2-O-(long-chain fatty acyl)-alpha,alpha-trehalose
Not balanced or not checked.
Compounds:
- CoA (MNXM727276; chebi:57287), C21H32N7O16P3S, charge -4, SMILES CC(C)(COP(=O)([O-])OP(=O)([O-])OC[C@H]1O[C@@H](N2C=NC3=C2N=CN=C3N)[C@H](O)[C@@H]1OP(=O)([O-])[O-])[C@@H](O)C(=O)NCCC(=O)NCCS
- a 2-O-(long-chain fatty acyl)-3-O-mycolipenoyl-trehalose (MNXM742937; chebi:142476), C23H36O13*2, charge 0, SMILES [*]C[C@H](C)C[C@H](C)/C=C(\C)C(=O)O[C@H]1[C@H](O)[C@@H](CO)O[C@H](O[C@H]2O[C@H](CO)[C@@H](O)[C@H](O)[C@H]2O)[C@@H]1OC([*])=O
- a mycolipenoyl-CoA (MNXM742936; chebi:142475), C31H47N7O17P3S*, charge -4, SMILES [*]C[C@H](C)C[C@H](C)/C=C(\C)C(=O)SCCNC(=O)CCNC(=O)[C@H](O)C(C)(C)COP(=O)([O-])OP(=O)([O-])OC[C@H]1O[C@@H](N2C=NC3=C2N=CN=C3N)[C@H](O)[C@@H]1OP(=O)([O-])[O-]
- a 2-O-(long-chain fatty acyl)-alpha,alpha-trehalose (MNXM742938; chebi:142477), C13H21O12*, charge 0, SMILES [*]C(=O)O[C@H]1[C@@H](O[C@H]2O[C@H](CO)[C@@H](O)[C@H](O)[C@H]2O)O[C@H](CO)[C@@H](O)[C@@H]1O

The same reaction in each source database:
- Rhea: a mycolipenoyl-CoA + a 2-O-(long-chain fatty acyl)-alpha,alpha-trehalose = a 2-O-(long-chain fatty acyl)-3-O-mycolipenoyl-trehalose + CoA

Names: mycolipenoyl-CoA--2-(long-chain-fatty acyl)-trehalose mycolipenoyltransferase
EC numbers: 2.3.1.278 (mycolipenoyl-CoA--2-(long-chain-fatty acyl)-trehalose mycolipenoyltransferase)
Source identifiers: Rhea 38459
MetaNetX MNXR167470
